Organism: Homo sapiens

Steps, following the curated links (steps without a link are placed after those that make their inputs):

Step 1: NGEF binds EPHA
Ephexin1/NGEF (Neuronal guanine nucleotide exchange factor) is a member of the Dbl family of guanine nucleotide exchange factors (GEFs) for Rho GTPases, which interacts with cytoplasmic domain of EPHAs. NGEF is highly expressed in the CNS during development and is enriched in neuronal growth cones. NGEF binds to the kinase domain of EPHA through its Dbl homology (DH)-pleckstrin-homology (PH) domains and this binding does not require activation of the receptor. EPHA activation by ephrinA ligands increases the catalytic activity of ephexin1 resulting in enhanced RHOA activation in cortical neurons (Noren & Pasquale 2004, Shamah et al. 2001). Ephrin-A1 also induces the dispersal of acetylcholine receptors clusters at the neuromuscular junction through the activation of NGEF and RhoA (Shi et al., 2010). NGEF is involved in both axonal growth,growth cone collapse, dendritic spine elimination and stabilization of the neuromuscular junction. In the absence of ephrin stimulation, NGEF promotes actin polymerization and axonal growth by stimulating RHOA, RAC1 and CDC42. Whereas in the presence of ephrin stimulation, NGEF induces growth cone collapse by activating RHOA, but not RAC1 and CDC42 (Shamah et al. 2001, Sahin et al. 2005).
NGEF [cytosol] + EFNAs:p-EPHAs:SFKs [plasma membrane] → EFNAs:p-EPHAs:SFKs:NGEF [plasma membrane]
Where:
  EFNAs:p-EPHAs:SFKs = complex of SRC,FYN,YES,LYN, p-EPHA:EFNA oligomers
  SRC,FYN,YES,LYN = any of Fyn, SRC-1, YES1, LYN
  EFNAs:p-EPHAs:SFKs:NGEF = complex of NGEF, EFNAs:p-EPHAs:SFKs
PMID: 11336673, 15848799, 20152127, 15093606
Leads to: step 2

Step 2: SFKs phosphorylate NGEF
Activation of EPHAs leads to phosphorylation of ephexin1 (NGEF) on conserved tyrosine (Y) 179 (Y87 in isoform3) by Src family kinases (SFKs). This phosphorylation preferentially activates NGEF’s GDP/GTP exchange activity specifically towards RHOA but not RAC1 and CDC42, thus switching the substrate preference of NGEF and leading to actin cytoskeletal changes that result in growth cone collapse (Sahin et al. 2005, Knoll and Drescher 2004).
EFNAs:p-EPHAs:SFKs:NGEF [plasma membrane] + ATP [cytosol] → ADP [cytosol] + EFNAs:p-EPHAs:SFKs:p-Y179-NGEF [plasma membrane]
Catalyst: EFNAs:p-EPHAs:SFKs:NGEF [plasma membrane], protein tyrosine kinase activity (active unit: SRC,FYN,YES,LYN) (EC 2.7.10.2)
Where:
  EFNAs:p-EPHAs:SFKs:p-Y179-NGEF = complex of p-Y179-NGEF, EFNAs:p-EPHAs:SFKs
  p-Y179-NGEF: with O4'-phospho-L-tyrosine at 179
PMID: 15254079, 15848799
Leads to: step 3

Step 3: NGEF exchanges GTP for GDP on RHOA
The tyrosine phosphorylation of ephexin1 (NGEF)/Ephexin-1 enhances its exchange activity and specifically activates inactive RHOA:GDP to active RHOA:GTP. Activated RHOA regulates myosin II activity in neurons through Rho-associated kinase (ROCK), and leads to rapid growth cone collapse, neurite retraction, or neurite growth inhibition in axons. Through this repulsive mechanism EPH receptors and ephrins (EFNs) guide retinal axons to their targets in the visual centres in the brain (Sahin et al. 2005).
GTP [cytosol] + RHOA:GDP [plasma membrane] → GDP [cytosol] + RHOA:GTP [plasma membrane]
Catalyst: EFNAs:p-EPHAs:SFKs:p-Y179-NGEF [plasma membrane], guanyl-nucleotide exchange factor activity (active unit: p-Y179-NGEF)
Where:
  RHOA:GDP = complex of GDP, RhoA
  RHOA:GTP = complex of GTP, RhoA
PMID: 11179879, 10769020, 15848799
Leads on, in another pathway, to: ROCK1,ROCK2 are activated; RHOA:GTP:Mg2+ binds ROCK1,ROCK2

Step 4: Activated ROCK phosphorylates MRLCs
The RHOA-ROCK-myosin pathway mediates neurite retraction by increasing the phosphorylation of the regulatory chain of myosin (Amano et al. 1998). Non-muscle myosin II (NMM2) is an actin-based motor protein that plays a crucial role in a variety of cellular processes, including cell migration, polarity formation, and cytokinesis. NMM2 consists of two myosin heavy chains encoded by MYH9, MYH10 or MYH14 (NMHC-IIA, B and C), two copies of MYL6 essential light chain protein, and two regulatory light chains (MRLCs), MYL9 and MYLC2B. Myosin II activity is stimulated by phosphorylation of MRLC. Diphosphorylation at Thr-19 and Ser-20 increases both actin-activated Mg2+ ATPase activity and the stability of myosin II filaments; monophosphorylation at Ser-20 is less effective. Kinases responsible for the phosphorylation include myosin light chain kinase (MLCK), ROCK kinase, citron kinase, myotonic dystrophy kinase-related CDC42-binding protein kinase, and Zipper-interacting protein (ZIP) kinase. ROCK activity has been shown to regulate MRLC phosphorylation directly by mono- (Amano et al. 1996) or di- (Ueda et al. 2002) phosphorylation of MRLC.
Smooth muscle/non-muscle myosin II + ATP → p-T19,S20-MRLC-smooth muscle/non-muscle myosin II + ADP
Compartment: cytosol
Catalyst: RHOA:GTP:ROCK1,ROCK2 [plasma membrane], protein serine/threonine kinase activity (EC 2.7.11.-)
Where:
  Smooth muscle/non-muscle myosin II = complex of 2 Smooth muscle/non-muscle myosin 2 regulatory light chains, 2 MYL6, 2 Smooth muscle/non-muscle myosin 2 heavy chains
  Smooth muscle/non-muscle myosin 2 regulatory light chains = any of MYL9, MYL12B
  Smooth muscle/non-muscle myosin 2 heavy chains = any of MYH10, MYH14, MYH9, MYH11
  p-T19,S20-MRLC-smooth muscle/non-muscle myosin II = complex of 2 MYL6, 2 Smooth muscle/non-muscle myosin 2 heavy chains, 2 Phosphorylated smooth muscle/non-muscle myosin 2 regulatory light chains
  Phosphorylated smooth muscle/non-muscle myosin 2 regulatory light chains = any of p-T19,S20-MYL12B, p-MYL9
  p-T19,S20-MYL12B: with O-phospho-L-serine at 20, O-phospho-L-threonine at 19
  p-MYL9: with O-phospho-L-serine at 20, O-phospho-L-threonine at 19
  RHOA:GTP:ROCK1,ROCK2 = complex of ROCK1,ROCK2, RHOA:GTP
  ROCK1,ROCK2 = any of Rock1, ROCK2
PMID: 12778124, 8702756, 17151359, 9619630, 12185584
Follows, from another pathway: RHOA:GTP:Mg2+ binds ROCK1,ROCK2

Members (15): FYN, LYN, MYH10, MYH11, MYH14, MYH9, MYL12B, MYL6, MYL9, NGEF, RHOA, ROCK1, ROCK2, SRC, YES1

Name of the pathway: EPHA-mediated growth cone collapse
Reactome R-HSA-3928663

Parent pathway: EPH-Ephrin signaling

EPH/Ephrin signaling is coupled to Rho family GTPases such as Rac, Rho and Cdc42 that connect bidirectional receptor-ligand interactions to changes in the actin cytoskeleton (Noren & Pasquale 2004, Groeger & Nobes 2007). RHOA regulates actin dynamics and is involved in EPHA-induced growth cone collapse. This is mediated by ephexins. Ephexin, a guanine nucleotide exchange factor for Rho GTPases, interacts with the EPHA kinase domain and its subsequent activation differentially affects Rho GTPases, such that RHOA is activated, whereas Cdc42 and Rac1 are inhibited. Activation of RHOA, and inhibition of Cdc42 and Rac, shifts actin cytoskeleton to increased contraction and reduced expansion leading to growth-cone collapse (Shamah et al. 2001, Sahin et al. 2005). The activation of EPH receptors in growing neurons typically, but not always, leads to a growth cone collapse response and retraction from an ephrin-expressing substrate (Poliakov et al. 2004, Pasquale 2005). EPHA-mediated repulsive responses prevent axons from growing into regions of excessive ephrin-A concentration, such as the posterior end of the superior colliculus (Pasquale 2005).
PMID: 11336673, 15928710, 15469835, 15848799, 15093606, 17300218